References for The Possible Glycosylase Crh2 (Crh2) Family (TC 9.B.464)
============================================================

Smith, M., L. Gay, and M. Babst. (2024). ER-plasma membrane contact sites deliver ER lipids and proteins for rapid cell surface expansion. J. Cell Biol. 223:.